Curated chemical-gene interactions, Comparative Toxicogenomics Database
Organism: organism not stated

The compound results in decreased activity of protein:
- EGFR, JAK3 (PMID 11173405)

Compound: WHI P154 (MeSH C113888)
